Organism: Homo sapiens
Source: DisGeNet, disease

Members (2):
- KMT2A, SMC1A

Category: Growth Deficiency and Mental Retardation with Facial Dysmorphism